Olfr1506 (MGI:MGI:3031340)
GO-CAM causal activity model. Organism: Mus musculus.

Annotated activities:
- Or4x15 acts causally upstream of or within G protein-coupled receptor signaling pathway [sequence alignment: PMID 14611657]
- Or4x15 acts causally upstream of or within sensory perception of smell [sequence alignment: PMID 14611657]
- Or4x15 has olfactory receptor activity [sequence alignment: PMID 14611657]
Other statements:
- Or4x15 (located in membrane) [sequence alignment: PMID 14611657]